Reactions of EC class 2.4.99 outside named pathways (BKMS-react)

1. NADP+ = 2'-phospho-cyclic ADP-ribose + nicotinamide
   enzyme: 2'-phospho-ADP-ribosyl cyclase/2'-phospho-cyclic-ADP-ribose transferase (EC 2.4.99.20)
   note: natural substrates
   ids: MetaCyc RXN-13971; BRENDA BR50956
2. 2'-phospho-cyclic ADP-ribose + nicotinate = nicotinate-adenine dinucleotide phosphate
   enzyme: 2'-phospho-ADP-ribosyl cyclase/2'-phospho-cyclic-ADP-ribose transferase (EC 2.4.99.20)
   note: natural substrates, nucleotide
   ids: MetaCyc RXN-13972; BRENDA BR50957
3. dolichyl diphosphooligosaccharide + [protein]-L-asparagine = dolichyl diphosphate + a glycoprotein with the oligosaccharide chain attached by N-beta-D-glycosyl linkage to a protein L-asparagine
   enzyme: dolichyl-diphosphooligosaccharide-protein glycotransferase (EC 2.4.99.18)
   note: natural substrates, generic, polymer, protein
   ids: KEGG R04216; BRENDA BR44148,BS322004
4. CMP-N-acetylneuraminate + N-Acetylneuraminyl-D-galactosyl-N-acetyl-D-galactosaminyl-(N-acetylneuraminyl)-D-galactosyl-D-glucosylceramide <=> CMP + GT1a
   enzyme:  (EC 2.4.99)
   note: natural substrates, generic
   ids: KEGG R04660
5. CMP-N-acetylneuraminate + GT1b <=> CMP + GQ1
   enzyme:  (EC 2.4.99)
   note: natural substrates
   ids: KEGG R05114
6. CMP-N-acetylneuraminate + beta-D-GalNAc-(1->4)-[alpha-Neu5Gc-(2->3)]-beta-D-GalNAc-(1->4)-beta-D-Gal-(1->3)-beta-D-Gal-(1->3)-[alpha-Neu5Ac-(2->6)]-alpha-D-GalNAc-1-Ser/Thr <=> CMP + beta-D-GalNAc-(1->4)-[alpha-Neu5Gc-(2->3)]-beta-D-GalNAc-(1->4)-beta-D-Gal-(1->3)-beta-D-Gal-(1->3)-[alpha-Neu5Ac-(2->8)-alpha-Neu5Ac-(2->6)]-alpha-D-GalNAc-1-Ser/Thr
   enzyme:  (EC 2.4.99)
   note: natural substrates
   ids: KEGG R06274
7. S-Adenosyl-L-methionine + tRNA 7-aminomethyl-7-carbaguanine <=> L-Methionine + Adenine + Epoxyqueuosine in tRNA
   enzyme: S-adenosylmethionine:tRNA ribosyltransferase-isomerase (EC 2.4.99.17)
   note: natural substrates, nucleotide
   ids: 
8. ADP-L-glycero-beta-D-manno-heptose + alpha-Kdo-(2->4)-alpha-Kdo-(2->6)-beta-D-GlcN-(1->6)-D-GlcN <=> ADP + alpha-L-gro-manHep-(1->5)-[alpha-Kdo-(2->4)]-alpha-Kdo-(2->6)-beta-D-GlcN-(1->6)-D-GlcN
   enzyme: lipopolysaccharide heptosyltransferase I (EC 2.4.99.23)
   note: natural substrates
   ids: 
9. ADP-L-glycero-beta-D-manno-heptose + alpha-L-gro-manHep-(1->5)-[alpha-Kdo-(2->4)]-alpha-Kdo-(2->6)-beta-D-GlcN-(1->6)-D-GlcN <=> ADP + alpha-L-gro-manHep-(1->3)-alpha-L-gro-manHep-(1->5)-[alpha-Kdo-(2->4)]-alpha-Kdo-(2->6)-beta-D-GlcN-(1->6)-D-GlcN
   enzyme: lipopolysaccharide heptosyltransferase II (EC 2.4.99.24)
   note: natural substrates
   ids: 
10. ADP-L-glycero-beta-D-manno-heptose + alpha-L-gro-manHep-(1->3)-alpha-L-gro-manHep4P-(1->5)-[alpha-Kdo-(2->4)]-alpha-Kdo-(2->6)-beta-D-GlcN-(1->6)-D-GlcN <=> ADP + alpha-L-gro-manHep-(1->7)-alpha-L-gro-manHep-(1->3)-alpha-L-gro-manHep4P-(1->5)-[alpha-Kdo-(2->4)]-alpha-Kdo-(2->6)-beta-D-GlcN-(1->6)-D-GlcN
   enzyme: lipopolysaccharide heptosyltransferase III (EC 2.4.99.25)
   note: natural substrates
   ids: 
11. omega-saturated C55 dolichol phosphate oligosaccharide + [protein]-L-asparagine = omega-saturated C55 dolichol phosphate + [protein]-L-asparagine-[oligosaccharide] + H+
   enzyme: dolichyl-phosphooligosaccharide-protein glycotransferase (EC 2.4.99.21)
   note: natural substrates, generic, polymer, protein
   ids: MetaCyc RXN-16760
12. dolichyl diphosphooligosaccharide + [protein]-L-asparagine = dolichyl diphosphate + [protein]-L-asparagine-[oligosaccharide] + H+
   enzyme: dolichyl-diphosphooligosaccharide-protein glycotransferase (EC 2.4.99.18)
   note: natural substrates, generic, polymer, protein
   ids: MetaCyc RXN-16761
13. archaeal dolichyl phosphooligosaccharide + [protein]-L-asparagine = archeal dolichol phosphate + [protein]-L-asparagine-[oligosaccharide] + H+
   enzyme: dolichyl-phosphooligosaccharide-protein glycotransferase (EC 2.4.99.21)
   note: natural substrates, generic, polymer, protein
   ids: MetaCyc RXN-16904
14. alpha-D-GalA-(1rarr3)-alpha-D-GalA-(1rarr3)-beta-D-GlcNAc-(1rarr4)-[beta-D-Gal-(1rarr3)]-alpha-D-GalNAc-PP-undecaprenol + H2O = Escherichia coli serotype O:113 O antigen + di-trans,octa-cis-undecaprenyl diphosphate
   enzyme:  (EC 2.4.99)
   note: natural substrates, protein
   ids: MetaCyc RXN-22029
15. alpha-Abe-(1rarr3)-alpha-D-Man-(1rarr4)-alpha-L-Rha-(1rarr3)-alpha-D-Gal-PP-Und = Salmonella enterica serotype O:4,27 O antigen + di-trans,octa-cis-undecaprenyl diphosphate + H+
   enzyme:  (EC 2.4.99)
   note: natural substrates, protein
   ids: MetaCyc RXN-22039
16. alpha-D-Fuc4NAc-(1rarr4)-beta-D-ManNAcA-(1rarr4)-GlcNAc-PP-Und = (enterobacterial common antigen)2 undecaprenyl-diphosphate + di-trans,octa-cis-undecaprenyl diphosphate + H+
   enzyme:  (EC 2.4.99)
   note: natural substrates, protein
   ids: MetaCyc RXN-22043
17. alpha-D-Fuc4NAc-(1rarr4)-beta-D-ManNAcA-(1rarr4)-GlcNAc-PP-Und + (enterobacterial common antigen)2 undecaprenyl-diphosphate = (enterobacterial common antigen)3 undecaprenyl-diphosphate + di-trans,octa-cis-undecaprenyl diphosphate + H+
   enzyme:  (EC 2.4.99)
   note: natural substrates, protein
   ids: MetaCyc RXN-22044
18. alpha-D-Fuc4NAc-(1rarr4)-beta-D-ManNAcA-(1rarr4)-GlcNAc-PP-Und + (enterobacterial common antigen)3 undecaprenyl-diphosphate = (enterobacterial common antigen)4-undecaprenyl diphosphate + di-trans,octa-cis-undecaprenyl diphosphate + H+
   enzyme:  (EC 2.4.99)
   note: natural substrates, protein
   ids: MetaCyc RXN-22045
19. ADP-L-glycero-beta-D-manno-heptose + alpha-D-Kdo-(2rarr4)-alpha-D-Kdo-(2rarr6)-[lipid A] = alpha-Hep-(1rarr5)-[alpha-Kdo-(2rarr4)]-alpha-Kdo-(2rarr6)-[lipid A] + ADP + H+
   enzyme: lipopolysaccharide heptosyltransferase I (EC 2.4.99.23)
   note: natural substrates
   ids: MetaCyc RXN-22476
20. ADP-L-glycero-beta-D-manno-heptose + alpha-Hep-(1rarr5)-[alpha-Kdo-(2rarr4)]-alpha-Kdo-(2rarr6)-[lipid A] = alpha-Hep-(1rarr3)-alpha-Hep-(1rarr5)-[alpha-Kdo-(2rarr4)]-alpha-Kdo-(2rarr6)-[lipid A] + ADP + H+
   enzyme: lipopolysaccharide heptosyltransferase II (EC 2.4.99.24)
   note: natural substrates
   ids: MetaCyc RXN-22477
21. ADP-L-glycero-beta-D-manno-heptose + alpha-Hep-(1rarr3)-4-O-phospho-alpha-Hep-(1rarr5)-[alpha-Kdo-(2rarr4)]-alpha-Kdo-(2rarr6)-[lipid A] = alpha-Hep-(1rarr7)-alpha-Hep-(1rarr3)-4-O-phospho-alpha-Hep-(1rarr5)-[alpha-Kdo-(2rarr4)]-alpha-Kdo-(2rarr6)-[lipid A] + ADP + H+
   enzyme: lipopolysaccharide heptosyltransferase III (EC 2.4.99.25)
   note: natural substrates
   ids: MetaCyc RXN-22479
22. ADP-L-glycero-beta-D-manno-heptose + glucosyl-(heptosyl)2-Kdo2-lipid A-phosphate = glucosyl-(heptosyl)3-Kdo2-lipid A-phosphate (E. coli) + ADP + H+
   enzyme: lipopolysaccharide heptosyltransferase III (EC 2.4.99.25)
   note: natural substrates
   ids: MetaCyc RXN0-5122
23. dolichyl diphosphooligosaccharide + protein L-asparagine = dolichyl disphosphate + protein with oligosaccharide attached to protein L-asparagine
   enzyme: dolichyl-diphosphooligosaccharide-protein glycotransferase (EC 2.4.99.18)
   note: natural substrates, generic, polymer, protein
   ids: BRENDA BS410806
24. dolichyl diphosphooligosaccharide + [protein]-L-asparagine = dolichyl diphosphate + [protein]-N-oligosaccharidyl-L-asparagine
   enzyme: dolichyl-diphosphooligosaccharide-protein glycotransferase (EC 2.4.99.18)
   note: natural substrates, generic, polymer, protein
   ids: BRENDA BS410807
25. dolichyl diphosphooligosaccharide + [protein]-L-asparagine = dolichyl diphosphate + [protein]-L-asparagine-N-oligosaccharide
   enzyme: dolichyl-diphosphooligosaccharide-protein glycotransferase (EC 2.4.99.18)
   note: natural substrates, generic, polymer, protein
   ids: BRENDA BS419413
26. alpha-maltose 1-phosphate + [(1->4)-alpha-D-glucosyl]n = phosphate + [(1->4)-alpha-D-glucosyl]n+2
   enzyme: starch synthase (maltosyl-transferring) (EC 2.4.99.16)
   note: natural substrates, generic, polymer
   ids: BRENDA BR50053
27. tritrans,heptacis-undecaprenyl diphosphooligosaccharide + [protein]-L-asparagine = tritrans,heptacis-undecaprenyl diphosphate + [protein]-L-asparagine-oligosaccharide
   enzyme: undecaprenyl-diphosphooligosaccharide-protein glycotransferase (EC 2.4.99.19)
   note: natural substrates, generic, polymer, protein
   ids: BRENDA BS419613
28. tritrans,heptacis-undecaprenyl diphosphooligosaccharide + [protein]-L-asparagine = tritrans,heptacis-undecaprenyl diphosphate + a glycoprotein with the oligosaccharide chain attached by N-beta-D-glycosyl linkage to protein L-asparagine
   enzyme: undecaprenyl-diphosphooligosaccharide-protein glycotransferase (EC 2.4.99.19)
   note: natural substrates, polymer, protein
   ids: BRENDA BR50295
29. Campylobacter jejuni heptasaccharide bound to undecaprenyl diphosphate + pilin = undecaprenyl diphosphate + glycosylated pilin
   enzyme: dolichyl-diphosphooligosaccharide-protein glycotransferase (EC 2.4.99.18)
   note: natural substrates, generic
   ids: BRENDA BS410768
30. Escherichia coli group 1 K30 capsule antigen bound to undecaprenyl diphosphate + pilin = undecaprenyl diphosphate + glycosylated pilin
   enzyme: dolichyl-diphosphooligosaccharide-protein glycotransferase (EC 2.4.99.18)
   note: natural substrates, generic, protein
   ids: BRENDA BS410812
31. Escherichia coli O16 antigen bound to undecaprenyl diphosphate + pilin = undecaprenyl diphosphate + glycosylated pilin
   enzyme: dolichyl-diphosphooligosaccharide-protein glycotransferase (EC 2.4.99.18)
   note: natural substrates, generic, protein
   ids: BRENDA BS410813
32. Escherichia coli O2 antigen bound to undecaprenyl diphosphate + pilin = undecaprenyl diphosphate + glycosylated pilin
   enzyme: dolichyl-diphosphooligosaccharide-protein glycotransferase (EC 2.4.99.18)
   note: natural substrates, generic, protein
   ids: BRENDA BS410814
33. Escherichia coli O7 antigen bound to undecaprenyl diphosphate + pilin = undecaprenyl diphosphate + glycosylated pilin
   enzyme: dolichyl-diphosphooligosaccharide-protein glycotransferase (EC 2.4.99.18)
   note: natural substrates, generic, protein
   ids: BRENDA BS410815
34. peptidoglycan bound to undecaprenyl diphosphate + pilin = undecaprenyl diphosphate + glycosylated pilin
   enzyme: dolichyl-diphosphooligosaccharide-protein glycotransferase (EC 2.4.99.18)
   note: natural substrates, generic
   ids: BRENDA BS410931
35. Pseudomonas aeruginosa O11 antigen bound to undecaprenyl diphosphate + pilin = undecaprenyl diphosphate + glycosylated pilin
   enzyme: dolichyl-diphosphooligosaccharide-protein glycotransferase (EC 2.4.99.18)
   note: natural substrates, generic, protein
   ids: BRENDA BS410970
36. Salmonella enterica O antigen bound to undecaprenyl diphosphate + pilin = undecaprenyl diphosphate + glycosylated pilin
   enzyme: dolichyl-diphosphooligosaccharide-protein glycotransferase (EC 2.4.99.18)
   note: natural substrates, generic, protein
   ids: BRENDA BS411014
37. Salmonella typhimurium LT2 antigen bound to undecaprenyl diphosphate + pilin = undecaprenyl diphosphate + glycosylated pilin
   enzyme: dolichyl-diphosphooligosaccharide-protein glycotransferase (EC 2.4.99.18)
   note: natural substrates, generic, protein
   ids: BRENDA BS411015
38. dolichyl phosphosulfoheptasaccharide + [protein]-L-asparagine = dolichyl phosphate + a glycoprotein with the sulfoheptasaccharide chain attached by N-beta-D-glycosyl linkage to a protein L-asparagine
   enzyme: dolichyl-phosphooligosaccharide-protein glycotransferase (EC 2.4.99.21)
   note: natural substrates, generic, polymer
   ids: BRENDA BS436465
39. dolichyl phosphooligosaccharide + [flagellum protein FlaB2]-L-asparagine101 = dolichol + flagellum protein FlaB2 with the oligosaccharide chain attached by N-beta-D-glycosyl linkage to a protein L-asparagine
   enzyme: dolichyl-phosphooligosaccharide-protein glycotransferase (EC 2.4.99.21)
   note: natural substrates, generic, polymer
   ids: BRENDA BS430966
40. an archaeal dolichyl phosphooligosaccharide + [protein]-L-asparagine = an archaeal dolichyl phosphate + a glycoprotein with the oligosaccharide chain attached by N-beta-D-glycosyl linkage to a protein L-asparagine
   enzyme: dolichyl-phosphooligosaccharide-protein glycotransferase (EC 2.4.99.21)
   note: natural substrates, protein
   ids: BRENDA BR51450
41. Escherichia coli O86 antigen bound to farnesyl diphosphate + pilin = farnesyl diphosphate + glycosylated pilin
   enzyme: dolichyl-diphosphooligosaccharide-protein glycotransferase (EC 2.4.99.18)
   note: natural substrates, generic, protein
   ids: BRENDA BS410816
42. ADP-L-glycero-beta-D-manno-heptose + alpha-L-glycero-D-manno-heptosyl-(1->3)-((4-O-phospho)-alpha-L-glycero-D-manno-heptosyl-(1->5))-[(3-deoxy-alpha-D-manno-oct-2-ulopyranosylonate)-(2->4)]-(3-deoxy-alpha-D-manno-oct-2-ulopyranosylonate)-(2->6)-2-deoxy-3-O-[(3R)-3-(tetradecanoyloxy)tetradecanoyl]-2-[[(3R)-3-(dodecanoyloxy)tetradecanoyl]amino]-4-O-phospho-beta-D-glucopyranosyl-(1->6)-2-deoxy-3-O-[(3R)-3-hydroxytetradecanoyl]-2-[[(3R)-3-hydroxytetradecanoyl]amino]-1-O-phosphono-alpha-D-glucopyranose = ADP + alpha-L-glycero-D-manno-heptosyl-(1->7)-alpha-L-glycero-D-manno-heptosyl-(1->3)-((4-O-phospho)-alpha-L-glycero-D-manno-heptosyl-(1->5))-[(3-deoxy-alpha-D-manno-oct-2-ulopyranosylonate)-(2->4)]-(3-deoxy-alpha-D-manno-oct-2-ulopyranosylonate)-(2->6)-2-deoxy-3-O-[(3R)-3-(tetradecanoyloxy)tetradecanoyl]-2-[[(3R)-3-(dodecanoyloxy)tetradecanoyl]amino]-4-O-phospho-beta-D-glucopyranosyl-(1->6)-2-deoxy-3-O-[(3R)-3-hydroxytetradecanoyl]-2-[[(3R)-3-hydroxytetradecanoyl]amino]-1-O-phosphono-alpha-D-glucopyranose
   enzyme: lipopolysaccharide heptosyltransferase III (EC 2.4.99.25)
   note: natural substrates
   ids: BRENDA BS458488
43. ADP-L-glycero-beta-D-manno-heptose + an alpha-Kdo-(2->4)-alpha-Kdo-(2->6)-[lipid A] = ADP + an alpha-Hep-(1->5)-[alpha-Kdo-(2->4)]-alpha-Kdo-(2->6)-[lipid A]
   enzyme: lipopolysaccharide heptosyltransferase I (EC 2.4.99.23)
   note: natural substrates, generic
   ids: BRENDA BR51117
44. ADP-L-glycero-beta-D-manno-heptose + an alpha-Hep-(1->3)-4-O-phospho-alpha-Hep-(1->5)-[alpha-Kdo-(2->4)]-alpha-Kdo-(2->6)-[lipid A] = ADP + an alpha-Hep-(1->7)-alpha-Hep-(1->3)-4-O-phospho-alpha-Hep-(1->5)-[alpha-Kdo-(2->4)]-alpha-Kdo-(2->6)-[lipid A]
   enzyme: lipopolysaccharide heptosyltransferase III (EC 2.4.99.25)
   note: natural substrates, generic
   ids: BRENDA BR53333
45. ADP-L-glycero-beta-D-manno-heptose + alpha-L-glycero-D-manno-heptosyl-(1->5)-[(3-deoxy-alpha-D-manno-oct-2-ulopyranosylonate)-(2->4)]-(3-deoxy-alpha-D-manno-oct-2-ulopyranosylonate)-(2->6)-2-deoxy-3-O-[(3R)-3-(tetradecanoyloxy)tetradecanoyl]-2-[[(3R)-3-(dodecanoyloxy)tetradecanoyl]amino]-4-O-phospho-beta-D-glucopyranosyl-(1->6)-2-deoxy-3-O-[(3R)-3-hydroxytetradecanoyl]-2-[[(3R)-3-hydroxytetradecanoyl]amino]-1-O-phosphono-alpha-D-glucopyranose = ADP + alpha-L-glycero-D-manno-heptosyl-(1->3)-alpha-L-glycero-D-manno-heptosyl-(1->5)-[(3-deoxy-alpha-D-manno-oct-2-ulopyranosylonate)-(2->4)]-(3-deoxy-alpha-D-manno-oct-2-ulopyranosylonate)-(2->6)-2-deoxy-3-O-[(3R)-3-(tetradecanoyloxy)tetradecanoyl]-2-[[(3R)-3-(dodecanoyloxy)tetradecanoyl]amino]-4-O-phospho-beta-D-glucopyranosyl-(1->6)-2-deoxy-3-O-[(3R)-3-hydroxytetradecanoyl]-2-[[(3R)-3-hydroxytetradecanoyl]amino]-1-O-phosphono-alpha-D-glucopyranose
   enzyme: lipopolysaccharide heptosyltransferase II (EC 2.4.99.24)
   note: natural substrates
   ids: BRENDA BS427345
46. ADP-L-glycero-beta-D-manno-heptose + (3-deoxy-alpha-D-manno-oct-2-ulopyranosylonate)-(2->4)-(3-deoxy-alpha-D-manno-oct-2-ulopyranosylonate)-(2->6)-2-deoxy-3-O-[(3R)-3-(tetradecanoyloxy)tetradecanoyl]-2-[[(3R)-3-(dodecanoyloxy)tetradecanoyl]amino]-4-O-phospho-beta-D-glucopyranosyl-(1->6)-2-deoxy-3-O-[(3R)-3-hydroxytetradecanoyl]-2-[[(3R)-3-hydroxytetradecanoyl]amino]-1-O-phosphono-alpha-D-glucopyranose = ADP + alpha-L-glycero-D-manno-heptosyl-(1->5)-[(3-deoxy-alpha-D-manno-oct-2-ulopyranosylonate)-(2->4)]-(3-deoxy-alpha-D-manno-oct-2-ulopyranosylonate)-(2->6)-2-deoxy-3-O-[(3R)-3-(tetradecanoyloxy)tetradecanoyl]-2-[[(3R)-3-(dodecanoyloxy)tetradecanoyl]amino]-4-O-phospho-beta-D-glucopyranosyl-(1->6)-2-deoxy-3-O-[(3R)-3-hydroxytetradecanoyl]-2-[[(3R)-3-hydroxytetradecanoyl]amino]-1-O-phosphono-alpha-D-glucopyranose
   enzyme: lipopolysaccharide heptosyltransferase I (EC 2.4.99.23)
   note: natural substrates
   ids: BRENDA BS427344
47. acarbose + nonyl alpha-D-glucopyranoside = acarviosyl-alpha-1,4-nonyl-D-glucopyranoside + maltose
   enzyme: acarviosyl transferase (EC 2.4.99.B5)
   note: natural substrates
   ids: BRENDA BR51230
48. acarbose + maltotriose = acarviosyl-alpha-(1-4)-maltotriose + maltose
   enzyme: acarviosyl transferase (EC 2.4.99.B5)
   note: natural substrates
   ids: BRENDA BS429173
49. S-adenosyl-L-methionine + 7-aminomethyl-7-deazaguanine in tRNA(Tyr) = L-methionine + adenine + epoxyqueuosine in tRNA(Tyr)
   enzyme: S-adenosylmethionine:tRNA ribosyltransferase-isomerase (EC 2.4.99.17)
   note: natural substrates, generic, nucleotide
   ids: BRENDA BS419563
50. S-adenosyl-L-methionine + 7-aminomethyl-7-carbaguanosine34 in tRNA = L-methionine + adenine + epoxyqueuosine34 in tRNA
   enzyme: S-adenosylmethionine:tRNA ribosyltransferase-isomerase (EC 2.4.99.17)
   note: natural substrates, generic, nucleotide
   ids: BRENDA BR50190
51. lipid A + CMP-beta-Kdo = alpha-Kdo-(2->6)-lipid A + CMP
   enzyme: lipid IVA 3-deoxy-D-manno-octulosonic acid transferase (EC 2.4.99.12)
   note: natural substrates
   ids: BRENDA BS436505
52. 3-deoxy-alpha-D-manno-oct-2-ulopyranosyl-(2->6)-2-deoxy-2-[[(3R)-3-hydroxypentadecanoyl]amino]-3-O-[(3R)-3-hydroxytetradecanoyl]-4-O-phosphono-beta-D-glucopyranosyl-(1->6)-2-deoxy-3-O-[(3R)-3-hydroxytetradecanoyl]-2-[[(3R)-3-hydroxytetradecanoyl]amino]-1-O-phosphono-alpha-D-glucopyranose + CMP-3-deoxy-D-manno-octulosonate = 3-deoxy-alpha-D-manno-oct-2-ulopyranosyl-(2->4)-3-deoxy-alpha-D-manno-oct-2-ulopyranosyl-(2->6)-2-deoxy-2-[[(3R)-3-hydroxypentadecanoyl]amino]-3-O-[(3R)-3-hydroxytetradecanoyl]-4-O-phosphono-beta-D-glucopyranosyl-(1->6)-2-deoxy-3-O-[(3R)-3-hydroxytetradecanoyl]-2-[[(3R)-3-hydroxytetradecanoyl]amino]-1-O-phosphono-alpha-D-glucopyranose + CMP
   enzyme: (Kdo)-lipid IVA 3-deoxy-D-manno-octulosonic acid transferase (EC 2.4.99.13)
   note: natural substrates
   ids: BRENDA BS402348
53. 3-deoxy-alpha-D-manno-oct-2-ulopyranosyl-(2->8)-3-deoxy-alpha-D-manno-oct-2-ulopyranosyl-(2->4)-3-deoxy-alpha-D-manno-oct-2-ulopyranosyl-(2->6)-2-deoxy-2-[[(3R)-3-hydroxytetradecanoyl]amino]-3-O-[(3R)-3-hydroxytetradecanoyl]-4-O-phosphono-beta-D-glucopyranosyl-(1->6)-2-deoxy-3-O-[(3R)-3-hydroxytetradecanoyl]-2-[[(3R)-3-hydroxytetradecanoyl]amino]-1-O-phosphono-alpha-D-glucopyranose + CMP-3-deoxy-D-manno-octulosonate = 3-deoxy-alpha-D-manno-oct-2-ulopyranosyl-(2->8)-[3-deoxy-alpha-D-manno-oct-2-ulopyranosyl-(2->4)]-3-deoxy-alpha-D-manno-oct-2-ulopyranosyl-(2->4)-3-deoxy-alpha-D-manno-oct-2-ulopyranosyl-(2->6)-2-deoxy-2-[[(3R)-3-hydroxytetradecanoyl]amino]-3-O-[(3R)-3-hydroxytetradecanoyl]-4-O-phosphono-beta-D-glucopyranosyl-(1->6)-2-deoxy-3-O-[(3R)-3-hydroxytetradecanoyl]-2-[[(3R)-3-hydroxytetradecanoyl]amino]-1-O-phosphono-alpha-D-glucopyranose + CMP
   enzyme: (KDO)3-lipid IVA (2-4) 3-deoxy-D-manno-octulosonic acid transferase (EC 2.4.99.15)
   note: natural substrates
   ids: BRENDA BS402349
54. 3-deoxy-alpha-D-manno-oct-2-ulopyranosyl-(2->4)-3-deoxy-alpha-D-manno-oct-2-ulopyranosyl-(2->6)-2-deoxy-2-[[(3R)-3-hydroxypentadecanoyl]amino]-3-O-[(3R)-3-hydroxytetradecanoyl]-4-O-phosphono-beta-D-glucopyranosyl-(1->6)-2-deoxy-3-O-[(3R)-3-hydroxytetradecanoyl]-2-[[(3R)-3-hydroxytetradecanoyl]amino]-1-O-phosphono-alpha-D-glucopyranose + CMP-3-deoxy-D-manno-octulosonate = 3-deoxy-alpha-D-manno-oct-2-ulopyranosyl-(2->8)-3-deoxy-alpha-D-manno-oct-2-ulopyranosyl-(2->4)-3-deoxy-alpha-D-manno-oct-2-ulopyranosyl-(2->6)-2-deoxy-2-[[(3R)-3-hydroxypentadecanoyl]amino]-3-O-[(3R)-3-hydroxytetradecanoyl]-4-O-phosphono-beta-D-glucopyranosyl-(1->6)-2-deoxy-3-O-[(3R)-3-hydroxytetradecanoyl]-2-[[(3R)-3-hydroxytetradecanoyl]amino]-1-O-phosphono-alpha-D-glucopyranose + CMP
   enzyme: (KDO)2-lipid IVA (2-8) 3-deoxy-D-manno-octulosonic acid transferase (EC 2.4.99.14)
   note: natural substrates
   ids: BRENDA BS402346